Type: protein
Organism: Homo sapiens

Targets:
[this protein] up-regulates RAB5A by binding. PMID 11452015
[this protein] up-regulates RABGEF1 by binding. PMID 11452015

Regulator: RABEP1
Identifier: Q15276
Protein name: Rab GTPase-binding effector protein 1